glycerone phosphate(2-) (Homo sapiens): relations recorded in HumanCyc
Pathway Commons derived these pairs by rule from the database's reactions. Any PMIDs belong to those reactions, and may not test the pair.

glycerone phosphate(2-) is produced from dihydroxyacetone [PMID 1730777, 3042787].